Pathway figure: Anti-Inflammatory Effect of Meriania hexamera Sprague by Targeting Syk Kinase in NFKB Signaling
Paper: Anti-Inflammatory Effect of Meriania hexamera Sprague by Targeting Syk Kinase in NF-κB Signaling. Ki Woong Kwon, et al. Plants (Basel). 2023 Sep;12(17). PMC10490091, F7
Automatic matches of the figure's words to Homo sapiens gene names (unchecked): TLR4, MYD88, SRC, SYK

Caption: Schematic of the anti-inflammatory mechanisms of Mh-ME targeting Syk in the NF-ĸB signaling pathway
